Pathway figure: MSN, MWCNT and ZnO nanoparticle-induced CHO-K1 cell polarisation is linked to cytoskeleton ablation
Paper: MSN, MWCNT and ZnO nanoparticle-induced CHO-K1 cell polarisation is linked to cytoskeleton ablation. Karmveer Yadav, et al. J Nanobiotechnology. 2021;19:45. PMC7881565, F7

Caption: Functionally grouped network of enriched biological pathways: The proteins networks were generated with high confidence interaction (overall 0.90 scores) in Cytoscape platform together in combination with Reactome database. Using the kappa score based statistics model, it provides the degree of relationship among the pathways associated with significant relevant overlapping proteins and Gene Ontology (GO) terms. The threshold 0.4 Kappa statistics was set, and above that, all the terms connections were selected to illustrate the significant interactome. The analysis uses the following parameters minimum three and maximum eight-level for GO tree, minimum 3% of genes of GO term/pathway, Benjamini and Hochberg test with the two-sided hypergeometric distribution of corrected FDR level < 0.05 significance. The protein–protein interaction maps represents the Akt/mTOR pathway, Map/Erk pathway, DNA damage responsive pathway and Ca2+signaling cascade and endolysosomal machinery that include ubiquitination and proteasomal degradation
